A human disease entry

Genes:
  TAFAZZIN (tafazzin, phospholipid-lysophospholipid transacylase)

Pathways:
  Glycerophospholipid metabolism (hsa00564)

Drugs:
  Elamipretide hydrochloride

Name of this disease: Barth syndrome
KEGG disease H00654
Category: Inherited metabolic disorder

Barth syndrome is a rare X-linked recessive disorder of infancy characterized by myopathy, cardiomyopathy, cyclic neutropenia, short stature, low cholesterol, and mitochondrial abnormalities. Barth syndrome is due to mutations in the TAZ gene, the exact function of which is unknown but there are indications that it is directly involved in the metabolism of cardiolipin localized in the inner mitochondrial membrane.

Parent group:
  3-Methylglutaconic aciduria

Classification:
  Human diseases in ICD-11 classification > 05 Endocrine, nutritional or metabolic diseases > Metabolic disorders > Inborn errors of metabolism > 5C50  Inborn errors of amino acid or other organic acid metabolism

Cross-references:
  ICD-11: 5C50.E0
  MeSH: D056889
  OMIM: 302060

References:
  Steward CG et al. Barth syndrome: an X-linked cause of fetal cardiomyopathy and stillbirth. Prenat Diagn 30:970-6 (2010) doi:10.1002/pd.2599
  Finsterer J and Stollberger C. Primary myopathies and the heart. Scand Cardiovasc J 42:9-24 (2008) doi:10.1080/14017430701854953
